Reaction catalysed:
- thiamine + ATP = thiamine diphosphate + AMP + H(+)
Rhea reactions: thiamine + ATP = thiamine diphosphate + AMP + H(+) (RHEA:11576)
Pathways recorded on its proteins:
- Cofactor biosynthesis; thiamine diphosphate biosynthesis; thiamine diphosphate from thiamine (8)

Swiss-Prot proteins (9 in 6 organisms):
- Arabidopsis thaliana (Mouse-ear cress): TPK1 (B9DGU7), TPK2 (F4IV16)
- Bacillus subtilis (strain 168): thiN (O34664)
- Caenorhabditis elegans: tpk-1 (P30636)
- Oryza sativa subsp. japonica (Rice): TPK1 (Q5JK24), TPK2 (Q0JMW0), TPK3 (Q60DX1)
- Saccharomyces cerevisiae (strain ATCC 204508 / S288c) (Baker's yeast): THI80 (P35202)
- Schizosaccharomyces pombe (strain 972 / ATCC 24843) (Fission yeast): tnr3 (P41888)

This is EC 2.7.6.2, thiamine diphosphokinase.
Other names: Thiamine kinase; thiamine pyrophosphokinase
Class: Transferases (EC 2.-.-.-) > Transferring phosphorus-containing groups (EC 2.7.-.-) > Diphosphotransferases (EC 2.7.6.-)
